NAS6 (SGD:S000003464)
GO-CAM causal activity model. Organism: Saccharomyces cerevisiae S288C.

Annotated activities:
- NAS6 acts in proteasome regulatory particle assembly [genetic interaction: PMID 19446323]
- NAS6 has proteasome regulatory particle binding [direct assay: PMID 11029046]
Other statements:
- NAS6 (located in cytosol) [direct assay: PMID 19446323]
- NAS6 (located in nucleus) [direct assay: PMID 19446323]